(Gal)4 (GlcNAc)3
KEGG glycan G05676

Properties:
  Mass: 1276.2
  Composition: (Gal)4 (GlcNAc)3

Cross-references:
  CCSD
  GlyTouCan: G60672VR
  JCGGDB: JCGG-STR011837
